Organism: Clostridium botulinum (strain 657 / Type Ba4)

Sub-pathway: sn-glycerol 3-phosphate from glycerol
Step 1 of 1: Glycerol kinase, gene glpK (CLJ_B3012), UniProt C3L254, EC 2.7.1.30
  glycerol + ATP = sn-glycerol 3-phosphate + ADP + H(+) [RHEA:21644]
  Regulation: Activated by phosphorylation and inhibited by fructose 1,6-bisphosphate (FBP).
  Evidence for the pathway: by sequence model

Pathway: glycerol degradation via glycerol kinase pathway (polyol metabolism) in Clostridium botulinum (strain 657 / Type Ba4).
